*Transport, Mitochondrial in an unnamed organism
Subsystem of  (BioModels MODEL2408040003), a genome-scale metabolic model of an unnamed organism. It holds 129 reactions and 1 gene.

1. fatty  acyl  ACP  mitochondrial  transport (FA182ACPtm)
   Octadecynoyl ACP n C182ACP [mitochondria] -> Octadecynoyl ACP n C182ACP [cytosol]

2. fatty  acyl  ACP  mitochondrial  transport (FA160ACPtm)
   Palmitoyl ACP n C160ACP [mitochondria] -> Palmitoyl ACP n C160ACP [cytosol]

3. fatty  acyl  ACP  mitochondrial  transport (FA180ACPtm)
   Octadecanoyl ACP n C180ACP [mitochondria] -> Octadecanoyl ACP n C180ACP [cytosol]

4. glycerol  3  phosphate  transport   mitochondrial (GLYC3Ptm)
   sn Glycerol 3 phosphate [cytosol] -> sn Glycerol 3 phosphate [mitochondria]

5. fatty  acyl  ACP  mitochondrial  transport (FA1ACPtm)
   Myristoyl ACP n C140ACP [mitochondria] -> Myristoyl ACP n C140ACP [cytosol]

6. fatty  acyl  ACP  mitochondrial  transport (FA181ACPtm)
   Octadecenoyl ACP n C181ACP [mitochondria] -> Octadecenoyl ACP n C181ACP [cytosol]

7. Transport of acetate by diffusion (ACtm)
   Acetate [cytosol] <-> Acetate [mitochondria]

8. phosphate transporter, mitochondrial (PItm)
   Phosphate [cytosol] + H [cytosol] <-> H [mitochondria] + Phosphate [mitochondria]
   Genes: LdBPK_050300

9. clpn LM  transport (CLPNtm)
   Cardiolipin [cytosol] <-> Cardiolipin [mitochondria]

10. acald  transport (ACALDtm)
   Acetaldehyde [cytosol] <-> Acetaldehyde [mitochondria]

11. CoA  transporter (COAtm)
   Coenzyme_A [cytosol] <-> Coenzyme_A [mitochondria]

12. hphacgly  transport (HPHACGLYtm)
   p_Hydroxyphenylacetylglycine [cytosol] <-> p_Hydroxyphenylacetylglycine [mitochondria]

13. 3mgcoa  transport (3MGCOAtm)
   3 Methylglutaconyl CoA [cytosol] <-> 3 Methylglutaconyl CoA [mitochondria]

14. Hydroxymethylglutaryl  CoA  reversible  mitochondrial  transport (HMGCOAtm)
   Hydroxymethylglutaryl_CoA [cytosol] <-> Hydroxymethylglutaryl_CoA [mitochondria]

15. cdpchol  transport (CDPCHOLtm)
   CDPcholine [cytosol] <-> CDPcholine [mitochondria]

16. mev  R  transport (MEVRtm)
   R_Mevalonate [cytosol] <-> R_Mevalonate [mitochondria]

17. imzac  transport (IMZACtm)
   Imidazole 4 acetate [cytosol] <-> Imidazole 4 acetate [mitochondria]

18. tdcoa  transport (TDCOAtm)
   Tetradecanoyl CoA n C140CoA [cytosol] <-> Tetradecanoyl CoA n C140CoA [mitochondria]

19. hydcoa  transport (HYDCOAtm)
   3 Hydroxyisovaleryl CoA [cytosol] <-> 3 Hydroxyisovaleryl CoA [mitochondria]

20. Phenylalanine  Transport (PALATa)
   L_Phenylalanine [cytosol] <-> L_Phenylalanine [mitochondria]

21. btcoa  transport (BTCOAtm)
   Butanoyl_CoA [cytosol] <-> Butanoyl_CoA [mitochondria]

22. pe LM  transport (PE_tm)
   phosphatidylethanolamine [cytosol] <-> phosphatidylethanolamine [mitochondria]

23. 5  6  7  8  Tetrahydrofolate  transport   diffusion   mitochondrial (THFtm)
   5 6 7 8 Tetrahydrofolate [cytosol] <-> 5 6 7 8 Tetrahydrofolate [mitochondria]

24. psactrop  transport (PSACTROPtm)
   Pseudoacetyltropine [cytosol] <-> Pseudoacetyltropine [mitochondria]

25. malcoa  transport (MALCOAtm)
   Malonyl_CoA [cytosol] <-> Malonyl_CoA [mitochondria]

26. strcoa  transport (STRCOAtm)
   Stearyl CoA n C180CoA [cytosol] <-> Stearyl CoA n C180CoA [mitochondria]

27. Leucine  Transport (LTm)
   L_Leucine [cytosol] <-> L_Leucine [mitochondria]

28. PMTCOA  transport (PMTCOAtm)
   Palmitoyl CoA n C160CoA [cytosol] <-> Palmitoyl CoA n C160CoA [mitochondria]

29. 5  10  Methylenetetrahydrofolate  transport   diffusion   mitochondrial (MLTHFtm)
   5 10 Methylenetetrahydrofolate [cytosol] <-> 5 10 Methylenetetrahydrofolate [mitochondria]

30. alincoa  transport (ALINCOAtm)
   alpha Linoyl CoA n C1839 12 15CoA [cytosol] <-> alpha Linoyl CoA n C1839 12 15CoA [mitochondria]

31. c2m26dcoa  transport (C2M26DCOAtm)
   cis 2 Methyl 5 isopropylhexa 2 5 dienoyl CoA [cytosol] <-> cis 2 Methyl 5 isopropylhexa 2 5 dienoyl CoA [mitochondria]

32. perllald  transport (PERLLALDtm)
   Perillyl_aldehyde [cytosol] <-> Perillyl_aldehyde [mitochondria]

33. trnaglu  transport (TRNAGLUtm)
   tRNA Glu [cytosol] <-> tRNA_Glu [mitochondria]

34. succinate  transport   tricarboxylate  carrier  mitochondrial (SUCCtrm)
   H [cytosol] + Succinate [cytosol] <-> H [mitochondria] + Succinate [mitochondria]

35. 1ag3p LM  transport (1ag3p_tm)
   1 Acyl sn glycerol 3 phosphate [cytosol] <-> 1 Acyl sn glycerol 3 phosphate [mitochondria]

36. tyrosine  mitochondrial  transport  via  proton  symport (TYRt6m)
   H [cytosol] + L_Tyrosine [cytosol] <-> H [mitochondria] + L_Tyrosine [mitochondria]

37. glcr  transport (GLCRtm)
   D_Glucarate [cytosol] <-> D_Glucarate [mitochondria]

38. mettrna  transport (METTRNAtm)
   L Methionyl tRNA Met [cytosol] <-> L Methionyl tRNA Met [mitochondria]

39. perlla  transport (PERLLAtm)
   Perillic_acid [cytosol] <-> Perillic_acid [mitochondria]

40. citrate  transport   mitochondrial (CITtam)
   L_Malate [mitochondria] + Citrate [cytosol] <-> Citrate [mitochondria] + L_Malate [cytosol]

41. dtmp  transport (DTMPtm)
   dTMP [cytosol] <-> dTMP [mitochondria]

42. trnamet  transport (TRNAMETtm)
   tRNA Met [cytosol] <-> tRNA Met [mitochondria]

43. Valine  Transport (VTm)
   L_Valine [cytosol] <-> L_Valine [mitochondria]

44. 4hphaccoa  transport (4HPHACCOAtm)
   4 Hydroxyphenylacetyl CoA [cytosol] <-> 4 Hydroxyphenylacetyl CoA [mitochondria]

45. Farnesyl  diphosphate  transport  mitochondria (FRDPtm)
   Farnesyl_diphosphate [cytosol] <-> Farnesyl_diphosphate [mitochondria]

46. alpro  transport (ALPROtm)
   S_Aminomethyldihydrolipoylprotein [cytosol] <-> S_Aminomethyldihydrolipoylprotein [mitochondria]

47. ctp  transport (CTPtm)
   CTP [cytosol] <-> CTP [mitochondria]

48. 2oxoadp  transport (2OXOADPtm)
   2_Oxoadipate [cytosol] <-> 2_Oxoadipate [mitochondria]

49. 3   4  hydroxyphenyl  pyruvate  mitochondrial  transport  via  proton  symport (34HPPt2m)
   H [cytosol] + 3 4 Hydroxyphenyl pyruvate [cytosol] <-> H [mitochondria] + 3 4 Hydroxyphenyl pyruvate [mitochondria]

50. dUMP  mitochondrial (DUMPtm)
   dUMP [cytosol] <-> dUMP [mitochondria]

51. mthgxl  transport (MTHGXLtm)
   Methylglyoxal [cytosol] <-> Methylglyoxal [mitochondria]

52. alaine  transport (ALAtm)
   L_Alanine [cytosol] <-> L_Alanine [mitochondria]

53. pheme  transport (PHEMEtm)
   Protoheme [cytosol] <-> Protoheme [mitochondria]

54. olcoa  transport (OLCOAtm)
   Oleoyl CoA n C1819CoA [cytosol] <-> Oleoyl CoA n C1819CoA [mitochondria]

55. indole  3  acetate  mitochondrial  transport  via  diffusion (IND3ACtm)
   Indole 3 acetate [cytosol] <-> Indole 3 acetate [mitochondria]

56. duri  transport (DURItm)
   Deoxyuridine [cytosol] <-> Deoxyuridine [mitochondria]

57. ACP  exchange (ACPexch)
   acyl carrier protein [cytosol] <-> acyl carrier protein [mitochondria]

58. thymd  transport (THYMDtm)
   Thymidine [cytosol] <-> Thymidine [mitochondria]

59. dhdascb  transport (DHDASCBtm)
   Dehydroascorbate [cytosol] <-> Dehydroascorbate [mitochondria]

60. t2m26dcoa  transport (T2M26DCOAtm)
   trans 2 Methyl 5 isopropylhexa 2 5 dienoyl CoA [cytosol] <-> trans 2 Methyl 5 isopropylhexa 2 5 dienoyl CoA [mitochondria]

61. Inosine  reversible  transport  mitochondria (INStm)
   Inosine [cytosol] <-> Inosine [mitochondria]

62. PPI  nuclear  transport (PPItm)
   Diphosphate [cytosol] <-> Diphosphate [mitochondria]

63. ethap  transport (ETHAPtm)
   Ethanolamine_phosphate [cytosol] <-> Ethanolamine_phosphate [mitochondria]

64. accoa  transport   mitochondrial (accoatm)
   Acetyl_CoA [cytosol] <-> Acetyl_CoA [mitochondria]

65. oxaloacetate  transport   mitochondrial (OAtm)
   H [cytosol] + Oxaloacetate [cytosol] <-> H [mitochondria] + Oxaloacetate [mitochondria]

66. pglyp LM  transport (PGLYPtm)
   Phosphatidylglycerophosphate [cytosol] <-> Phosphatidylglycerophosphate [mitochondria]

67. 4h2kpm  transport (4H2KPMtm)
   4 Hydroxy 2 ketopimelate [cytosol] <-> 4 Hydroxy 2 ketopimelate [mitochondria]

68. fatty  acyl  ACP  mitochondrial  transport (FA_2)
   gamma linoyl ACP [mitochondria] <-> gamma linoyl ACP [cytosol]

69. fatty  acyl  ACP  mitochondrial  transport (FA_1)
   alpha linoyl ACP [mitochondria] <-> alpha linoyl ACP [cytosol]

70. acetoacetate  transport (ACACtm)
   Acetoacetate [mitochondria] <-> Acetoacetate [cytosol]

71. Serine  transport (SERtm)
   L_Serine [cytosol] <-> L_Serine [mitochondria]

72. NH3  mitochondrial  transport (NH4tm)
   Ammonium [cytosol] <-> Ammonium [mitochondria]

73. CO2  transport   diffusion    mitochondrial (CO2tm)
   CO2 [cytosol] <-> CO2 [mitochondria]

74. gdp  transport (GDPtm)
   GDP [cytosol] <-> GDP [mitochondria]

75. glincoa  transport (GLINCOAtm)
   gamma Linoyl CoA n C1836 9 12CoA [cytosol] <-> gamma Linoyl CoA n C1836 9 12CoA [mitochondria]

76. S  Adenosyl  L  methionine  reversible  transport   mitochondrial (AMETtm)
   S Adenosyl L methionine [cytosol] <-> S Adenosyl L methionine [mitochondria]

77. pseutrop  transport (PSEUTROPtm)
   Pseudotropine [cytosol] <-> Pseudotropine [mitochondria]

78. hindoac  transport (HINDOACtm)
   5_Hydroxyindoleacetate [cytosol] <-> 5_Hydroxyindoleacetate [mitochondria]

79. 26d5mcoa  transport (26D5MCOAtm)
   2 6 Dimethyl 5 methylene 3 oxo heptanoyl CoA [cytosol] <-> 2 6 Dimethyl 5 methylene 3 oxo heptanoyl CoA [mitochondria]

80. H2O  transport   mitochondrial (H2Otm)
   H2O [cytosol] <-> H2O [mitochondria]

81. 2H3M  transport (2H3Mtm)
   2 Hexaprenyl 3 methyl 6 methoxy 1 4 benzoquinone [cytosol] <-> 2 Hexaprenyl 3 methyl 6 methoxy 1 4 benzoquinone [mitochondria]

82. ubq  transport (UBQtm)
   Ubiquinone [cytosol] <-> Ubiquinone [mitochondria]

83. methf  transport (METHFtm)
   5 10 Methenyltetrahydrofolate [cytosol] <-> 5 10 Methenyltetrahydrofolate [mitochondria]

84. 2H5H  transport (2H5Htm)
   2 Hexaprenyl 3 methyl 5 hydroxy 6 methoxy 1 4 benzoquinone [cytosol] <-> 2 Hexaprenyl 3 methyl 5 hydroxy 6 methoxy 1 4 benzoquinone [mitochondria]

85. CMP  transport   diffusion   mitochondrial (CMPtm)
   CMP [cytosol] <-> CMP [mitochondria]

86. lincoa  transport (LINCOAtm)
   Linoleoyl CoA n C1829 12CoA [cytosol] <-> Linoleoyl CoA n C1829 12CoA [mitochondria]

87. glyc  R  transport (GLYCRtm)
   R_Glycerate [cytosol] <-> R_Glycerate [mitochondria]

88. trnagln  transport (TRNAGLNtm)
   tRNA_Gln [cytosol] <-> tRNA_Gln [mitochondria]

89. imzacd  transport (IMZACDtm)
   Imidazole 4 acetaldehyde [cytosol] <-> Imidazole 4 acetaldehyde [mitochondria]

90. oxadpcoa  transport (OXADPCOAtm)
   3 Oxoadipyl CoA [cytosol] <-> 3 Oxoadipyl CoA [mitochondria]

91. 12dgr LM  transport (12DGRtm)
   1 2 Diacylglycerol [cytosol] <-> 1 2 Diacylglycerol [mitochondria]

92. 3hbacoa  transport (3HBACOAtm)
   R 3 Hydroxybutanoyl CoA [cytosol] <-> R 3 Hydroxybutanoyl CoA [mitochondria]

93. dutp  transport (DUTPtm)
   dUTP [cytosol] <-> dUTP [mitochondria]

94. phacgly  transport (PHACGLYtm)
   Phenylacetylglycine [cytosol] <-> Phenylacetylglycine [mitochondria]

95. dhlpro  transport (DHLPROtm)
   Dihydrolipolprotein [cytosol] <-> Dihydrolipolprotein [mitochondria]

96. GLN  nuclear  transport (GLNtm)
   L_Glutamine [cytosol] <-> L_Glutamine [mitochondria]

97. methionine  mitochondrial  transport (METtm)
   L_Methionine [mitochondria] <-> L_Methionine [cytosol]

98. 3opmcoa  transport (3OPMCOAtm)
   3 Oxopimeloyl CoA [cytosol] <-> 3 Oxopimeloyl CoA [mitochondria]

99. glutcoa  transport (GLUTCOAtm)
   Glutaryl_CoA [cytosol] <-> Glutaryl_CoA [mitochondria]

100. Isoleucine  Transport (ILTm)
   L_Isoleucine [cytosol] <-> L_Isoleucine [mitochondria]

101. 5fothf  transport (5FOTHFtm)
   5_Formyltetrahydrofolate [cytosol] <-> 5_Formyltetrahydrofolate [mitochondria]

102. ascb  transport (ASCBtm)
   L_Ascorbate [cytosol] <-> L_Ascorbate [mitochondria]

103. glntrna  transport (GLNTRNAtm)
   L Glutaminyl tRNA Gln [cytosol] <-> L Glutaminyl tRNA Gln [mitochondria]

104. L  proline  transport   diffusion   mitochondrial (PROtm)
   L_Proline [cytosol] <-> L_Proline [mitochondria]

105. pg LM  transport (PGtm)
   phosphatidylglycerol [cytosol] <-> phosphatidylglycerol [mitochondria]

106. qh2  transport (QH2tm)
   Ubiquinol [cytosol] <-> Ubiquinol [mitochondria]

107. pc LM  transport (PCtm)
   Phosphatidylcholine [cytosol] <-> Phosphatidylcholine [mitochondria]

108. glcurn  transport (GLCURNtm)
   D_Glucurone [cytosol] <-> D_Glucurone [mitochondria]

109. hindoald  transport (HINDOALDtm)
   5_Hydroxyindoleacetaldehyde [cytosol] <-> 5_Hydroxyindoleacetaldehyde [mitochondria]

110. ps LM  transport (PS_tm)
   phosphatidylserine [cytosol] <-> phosphatidylserine [mitochondria]

111. Glyceraldehyde  facilitated  diffusion (GLYALDtm)
   D_Glyceraldehyde [mitochondria] <-> D_Glyceraldehyde [cytosol]

112. phpyr  transport (PHPYRtm)
   Phenylpyruvate [cytosol] <-> Phenylpyruvate [mitochondria]

113. Glycine  transport (GLYTm)
   Glycine [cytosol] <-> Glycine [mitochondria]

114. L  aspartate  transport  mitochondrial (ASPtm)
   L_Aspartate [cytosol] <-> L_Aspartate [mitochondria]

115. succoa  transport (Succoatm)
   Succinyl_CoA [cytosol] <-> Succinyl_CoA [mitochondria]

116. indole  3  acetaldehyde  mitochondrial  transport  via  diffusion (ID3ACALDtm)
   Indole 3 acetaldehyde [cytosol] <-> Indole 3 acetaldehyde [mitochondria]

117. phaccoa  transport (PHACCOAtm)
   Phenylacetyl_CoA [cytosol] <-> Phenylacetyl_CoA [mitochondria]

118. 5c2pcoa  transport (5C2PCOAtm)
   5 Carboxy 2 pentenoyl CoA [mitochondria] <-> 5 Carboxy 2 pentenoyl CoA [cytosol]

119. HemeA  transport (hemeAtm)
   Heme_A [cytosol] <-> Heme_A [mitochondria]

120. acyltrop  transport (ACYLTROPtm)
   Acetyltropine [cytosol] <-> Acetyltropine [mitochondria]

121. 3iso3coa  transport (3ISO3COAtm)
   3 Isopropylbut 3 enoyl CoA [cytosol] <-> 3 Isopropylbut 3 enoyl CoA [mitochondria]

122. pa LM  transport (PA_tm)
   phosphatidate [cytosol] <-> phosphatidate [mitochondria]

123. ppa  transport (PPATM)
   Propionate [cytosol] <-> Propionate [mitochondria]

124. glutrna  transport (GLUTRNAtm)
   L Glutamyl tRNA Glu [cytosol] <-> L Glutamyl tRNA Glu [mitochondria]

125. acrcoa  transport (ACRCOAtm)
   Acrylyl_coa [cytosol] <-> Acrylyl_coa [mitochondria]

126. Glutamate  Transport (GLUTm)
   L_Glutamate [cytosol] <-> L_Glutamate [mitochondria]

127. pyruvate  transport   mitochondrial (PYRtm)
   H [cytosol] + Pyruvate [cytosol] <-> H [mitochondria] + Pyruvate [mitochondria]

128. O2  transport   diffusion (O2trm)
   O2 [cytosol] <-> O2 [mitochondria]

129. trop  transport (TROPtm)
   Tropine [cytosol] <-> Tropine [mitochondria]